Emerging Role of T-Cell Immunoglobulin Mucin-3 in Breast Cancer: A Promising Target For Immunotherapy
The Emerging Role of T-Cell Immunoglobulin Mucin-3 in Breast Cancer: A Promising Target For Immunotherapy. Yizi Cong, et al. Front Oncol. 2021;11:723238. PMC8421567, F1

An illustration of the role of Tim-3 in breast cancer. Genetic polymorphisms in Tim-3 are associated with susceptibility to breast cancer. Tim-3+ CD8+ T cells and Tim-3+ CD4+ T cells are associated with risk of lymph node metastasis through Tim-3 mediated immune escape. Tim-3 is involved in insulin resistance. Tim-3 overexpression in breast cancer cells promotes cell proliferation, migration, invasion, tubal formation, and enhanced chemoresistance to paclitaxel by activating the NF-κB/STAT3 signaling pathway. The Tim-3-galectin-9 (Gal-9) pathway is involved in tumor progression given the surface-based Gal-9 protects breast carcinoma cells against cytotoxic T cell-induced death.

Candidate Homo sapiens genes, from OCR of the figure and alias matching: CTNNB1, STAT3, CXCL13, CD4
